One subsystem of Salb-GEM, a genome-scale metabolic model of Streptomyces albus J1074: 5 reactions and 7 genes.
The model file names no subsystems; reactions are grouped by the subsystem or pathway that their identifiers have in BiGG, VMH, KEGG or MetaCyc, so a group may be only a fragment of its pathway.

1. L-alanine dehydrogenase, EC 1.4.1.1
   L-Alanine + H2O + Nicotinamide adenine dinucleotide ⇌ H+ + Nicotinamide adenine dinucleotide - reduced + Ammonium + Pyruvate  (cytoplasm)
   Genes: XNR_5051
   Note: Included by getModelFromHomology

2. (R)-citramalate synthase, EC 2.3.1.182
   Acetyl-CoA + H2O + Pyruvate → (R)-2-Methylmalate + Coenzyme A  (cytoplasm)
   Genes: XNR_1299
   Note: Included by getModelFromHomology

3. 2-methylmaleate hydratase, EC 4.2.1.35
   2-Methylmaleate + H2O ⇌ D-erythro-3-Methylmalate  (cytoplasm)
   Genes: XNR_1255 and XNR_1254
   Note: Included by getModelFromHomology

4. L-Glutamate 5-semialdehyde:NAD+ oxidoreductase, EC 1.2.1.88
   L-Glutamate 5-semialdehyde + H2O + Nicotinamide adenine dinucleotide → L-Glutamate + 2 H+ + Nicotinamide adenine dinucleotide - reduced  (cytoplasm)
   Genes: XNR_1311 or XNR_2157
   Note: Included by getModelFromHomology

5. ornithine transacetylase, EC 2.3.1.35
   N2-Acetyl-L-ornithine + L-Glutamate ⇌ N-Acetyl-L-glutamate + Ornithine  (cytoplasm)
   Genes: XNR_5266
   Note: Included by getModelFromHomology

Genes: XNR_5051, XNR_1255, XNR_1254, XNR_1299, XNR_5266, XNR_1311, XNR_2157

Subsystem: Amino Acid Metabolism